A biochemical reaction

## Equation
o-Xylene + Oxygen + 2 Reduced ferredoxin + 2 H+ <=> 2-Methylbenzyl alcohol + 2 Oxidized ferredoxin + H2O

## Compounds
- H2O (C00001, H2O)
- Oxygen (C00007, O2)
- H+ (C00080, H)
- Reduced ferredoxin (C00138)
- Oxidized ferredoxin (C00139)
- o-Xylene (C07212, C8H10)
- 2-Methylbenzyl alcohol (C07213, C8H10O)

## Substrate-product pairs
- o-Xylene / 2-Methylbenzyl alcohol (RC00269)

## Pathways
- Xylene degradation (map00622)
- Metabolic pathways (map01100)
- Microbial metabolism in diverse environments (map01120)
- Degradation of aromatic compounds (map01220)

## Modules
- Xylene degradation, xylene => methylbenzoate (M00537)

Name of this reaction: o-xylene,ferredoxin:oxygen oxidoreductase (methyl-hydroxylating)
KEGG reaction R05442

## Enzymes
- toluene methyl-monooxygenase (EC 1.14.15.26)

## Orthologs
- toluene methyl-monooxygenase (xylM, K15757)
- toluene methyl-monooxygenase electron transfer component (xylA, K15758)

## Comment
- xylene monooxygenase
